MRPS18A: innate immunity interactions
Curated in InnateDB. Organism: Homo sapiens.

APP interacts with MRPS18A (physical association). protein array, PMID 21832049
ZNF22 interacts with MRPS18A (physical association). anti tag coimmunoprecipitation, epithelial cell, embryonic kidney cell line, PMID 26186194
ZNF317 interacts with MRPS18A (physical association). anti tag coimmunoprecipitation, epithelial cell, embryonic kidney cell line, PMID 26186194